Pathway figure: Formal modeling and analysis of ERA associated Biological Regulatory Network in breast cancer
Paper: Formal modeling and analysis of ER-α associated Biological Regulatory Network in breast cancer. Samra Khalid, et al. PeerJ. 2016;4:e2542. PMC5075711, F1
Text mining of the figure suggests these Homo sapiens genes: IGF1R, EGFR, IRS1, MDM2, BRCA1

Caption: (A) Ligand activated Insulin growth factor receptor-1 (IGF-1R) signaling starts from the membrane to induce the insulin receptor-1 signaling. IRS-1 down-regulates the phosphoinositide-3 kinase (PI3-K) (1a1) which phosphorylates protein kinase B (AKT) (2a1). IRS-1 signaling further activates the downstream mediator Ataxia telangiectasia mutated Rad3-related (ATM/ATR) protein (1a2). Phosphorylated serine/threonine protein kinase (AKT) and Extracellular Signal-Regulated Kinase (ERK) signaling enhance the transactivation of estrogen receptor-alpha (ER-α) gene (3a1, 5c) which up-regulates the expression of insulin like growth factor-1 (IGF-1) (8a1). ER-α activates the p53 (8a5) BRCA1 gene indirectly by stimulation of estrogen (E2) in breast cells (8a2) and also respond to the activation of p53 gene (6a3). The role of ER-α in E2-independent manner and secreted IGF-1 mediates the over-expression of IGF-1R (9a2). An important role of TSG (BRCA1) also activates by the gene p53 (6a2). BRCA1 suppresses the levels of ER-α (7a2) have the ability to induce apoptosis rather than cell proliferation. BRCA1 gene can also inhibit the phosphorylation of signaling pathways of IGF-1 receptor (7a3). p53 also activates by BRCA1 (7a1) which regulates the activation of Mdm2 (6a1) that also suppress the over-activation of p53 (5a2). (B) There are some mutations due to radiation or oxidative stress that leads to the phosphorylation of ATM/ATR genes (1b, 3b1, 3b2, 3b3) and DNA damage response occurs through the increased expression of ER-α gene (2b) which inhibits the expression of p53 (8a4). Phosphorylated Mdm2 expression leads to cell cycle proliferation (5a1) by the activation of mutated ATM/ATR signaling cascades (4a1). (C) An alternate pathway of ER-α signaling with estradiol may also utilize epidermal growth factor receptor (EGFR) for signal transduction, which may further activate the Ras, Raf protein kinases (2c, 3c). E2 causes phosphorylation of PI3-Kinase which stimulates the MEK kinase (2a2) and enhances the activation of extracellular-regulated kinase (ERK) (4c). In breast cancer (BC) cells the expression levels of ER-α is increased by phosphorylation of two receptors, IGF-1R and EGFR (8a3, 9a2).
